Pathway figure: Anti-inflammatory mechanism of bicyclol
Paper: Bicyclol Attenuates Liver Inflammation Induced by Infection of Hepatitis C Virus via Repressing ROS-Mediated Activation of MAPK/NF-κB Signaling Pathway. Hu Li, et al. Front Pharmacol. 2018;9:1438. PMC6306031, F6

Caption: Schematic diagram of the anti-inflammatory mechanism of bicyclol. Bicyclol reverses the HCV-disturbed mitochondrial transmembrane potential, without altering the expressions and activities of NADPH oxidase and superoxide dismutases, decreases the cellular ROS levels, and inhibits the subsequent MAPK and NF-κB activation. The overall anti-inflammation and hepatoprotection effects of bicyclol are characterized by the decreased inflammatory cytokine production and the mitochondrial cytochrome c release to the cytosol and/or the ALT/AST release into the extracellular matrix. The dotted line shows the potential mechanism not verified in our study.
